1-Phosphatidyl-2-O-D-Ala-Glycerol (cpd36304) in ModelSEED biochemistry

formula C11H18NO11PR2, charge 0; SMILES *C(=O)OC[C@H](COP(=O)([O-])OC[C@H](CO)OC(=O)[C@@H](C)[NH3+])OC(*)=O

Synonyms: 2-O-D-alanyl-1-O-phosphatidylglycerol; PG-D-Ala

MetaCyc 1-Phosphatidyl-2-O-D-Ala-Glycerol

Formed in:
- L-1-PHOSPHATIDYL-GLYCEROL + D-Ala-DltC <=> ACP + 1-Phosphatidyl-2-O-D-Ala-Glycerol (rxn42944, EC 2.3.1.M31)
- L-1-PHOSPHATIDYL-GLYCEROL [outside] + a D-alanyl-[D-alanyl carrier protein] [inside] <=> ACP [inside] + 1-Phosphatidyl-2-O-D-Ala-Glycerol [outside] (rxn59366)
Consumed in:
- Non-D-Ala-Teichoic-Acid + 1-Phosphatidyl-2-O-D-Ala-Glycerol <=> L-1-PHOSPHATIDYL-GLYCEROL + Teichoic-Acids (rxn41291, EC 2.3.1.M32)
- 1-Phosphatidyl-2-O-D-Ala-Glycerol + GlcNAc-Gro-P-n-Gro-P-Glc2-DAG <=> L-1-PHOSPHATIDYL-GLYCEROL + Type-I-LTA (rxn42675)
- Teichoic-P-Gro-Glc + 1-Phosphatidyl-2-O-D-Ala-Glycerol <=> D-Alanyl-alanyl-poly(glycerolphosphate) + L-1-PHOSPHATIDYL-GLYCEROL (rxn43493)
- 1-Phosphatidyl-2-O-D-Ala-Glycerol + CPD-19311 <=> L-1-PHOSPHATIDYL-GLYCEROL + CPD-19305 (rxn44678)
- 1-Phosphatidyl-2-O-D-Ala-Glycerol + CPD-19309 <=> L-1-PHOSPHATIDYL-GLYCEROL + CPD-19310 (rxn45447)
- 1-Phosphatidyl-2-O-D-Ala-Glycerol + CPD-19337 <=> L-1-PHOSPHATIDYL-GLYCEROL + CPD-19330 (rxn45718)